Lipoprotein biosynthesis (signal peptide cleavage) in Desulfitobacterium hafniense (strain Y51)

Class: Protein modification

Member: Lipoprotein signal peptidase, gene lspA (DSY2866), UniProt Q24TI7, EC 3.4.23.36
  Release of signal peptides from bacterial membrane prolipoproteins. Hydrolyzes -Xaa-Yaa-Zaa-|-(S,diacylglyceryl)Cys-, in which Xaa is hydrophobic (preferably Leu), and Yaa (Ala or Ser) and Zaa (Gly or Ala) have small, neutral side chains.
  Location: Cell membrane; Multi-pass membrane protein
  Evidence for the pathway: by sequence model
